Organism: Homo sapiens
Source: miRTarBase
Content: experimentally tested microRNA to target interactions; genes are those of the organism named

Weak evidence from HITS-CLIP, PMID 19536157 (3):
HNF4A LETM2 C1RL

Weak evidence from HITS-CLIP, PMID 21572407 (1):
- NWD1 (NACHT and WD repeat domain containing 1)

Weak evidence from HITS-CLIP, PMID 23313552 (6):
EEIG2, NR4A3, PCGF5, TRPM7, TSLIG3B, VMA12

Weak evidence from HITS-CLIP, PMID 23824327 (22):
ALG14, ANGEL2, BTBD7, EBF1, GPR26, HMGA1, IPO9, LENG9, MICAL2, MVK, NDUFB5, PRDM10, RBMXL1, RFX1, RRAGC, SERPINA3, SOX4, ST8SIA4, TIMM8B, TRPS1, ZNF274, ZNF639

Weak evidence from HITS-CLIP, PMID 27418678 (1):
SP110

Weak evidence from PAR-CLIP, HITS-CLIP, PMID 21572407 (1):
- DBN1 (drebrin 1)

Weak evidence from PAR-CLIP, PMID 20371350 (5):
- BRPF3 (bromodomain and PHD finger containing 3)
- LRRC58 (leucine rich repeat containing 58)
- RPS14 (ribosomal protein S14)
- SEPHS1 (selenophosphate synthetase 1)
- WDR26 (WD repeat domain 26)

Weak evidence from PAR-CLIP, PMID 21572407 (7):
- BOC (BOC cell adhesion associated, oncogene regulated)
- CCNG1 (cyclin G1)
- PPP1CB (protein phosphatase 1 catalytic subunit beta)
- RBM38 (RNA binding motif protein 38)
- SNX4 (sorting nexin 4)
- VLDLR (very low density lipoprotein receptor)
- ZNF138 (zinc finger protein 138)

Weak evidence from PAR-CLIP, PMID 22012620 (7):
- ADCY7 (adenylate cyclase 7)
- GGCX (gamma-glutamyl carboxylase)
- RAB41 (RAB41, member RAS oncogene family)
- PLGRKT (plasminogen receptor with a C-terminal lysine)
- AFF4 (ALF transcription elongation factor 4)
- PDIK1L (PDLIM1 interacting kinase 1 like)
- TCN2 (transcobalamin 2)

Weak evidence from PAR-CLIP, PMID 22100165 (1):
- CDCP1 (CUB domain containing protein 1)

Weak evidence from PAR-CLIP, PMID 22291592 (1):
- PITPNM3 (PITPNM family member 3)

Weak evidence from PAR-CLIP, PMID 23446348 (7):
- ABCG8 (ATP binding cassette subfamily G member 8)
- CD38 (CD38 molecule)
- CHRM3 (cholinergic receptor muscarinic 3)
- GDPD1 (glycerophosphodiester phosphodiesterase domain containing 1)
- GSG1 (germ cell associated 1)
- NOM1 (nucleolar protein with MIF4G domain 1)
- SBNO1 (strawberry notch homolog 1)

Weak evidence from PAR-CLIP, PMID 23592263 (4):
- EEF1A1 (eukaryotic translation elongation factor 1 alpha 1)
- RAB6C (RAB6C, member RAS oncogene family)
- SNRPE (small nuclear ribonucleoprotein polypeptide E)
- VMP1 (vacuole membrane protein 1)

Weak evidence from PAR-CLIP, PMID 24398324 (3):
- DENND4C (DENN domain containing 4C)
- SVOP (SV2 related protein)
- TMED4 (transmembrane p24 trafficking protein 4)

Weak evidence from PAR-CLIP, PMID 26701625 (3):
- NFIC (nuclear factor I C)
- NANP (N-acetylneuraminic acid phosphatase)
- SELENON (selenoprotein N)

Weak evidence from PAR-CLIP, PMID 27292025 (2):
- DPM2 (dolichyl-phosphate mannosyltransferase subunit 2, regulatory)
- SALL1 (spalt like transcription factor 1)

microRNA: hsa-miR-4659b-5p
